A compound

## Properties
Formula: C31H35N2O11. Na
Exact mass: 634.2139
Mol weight: 634.60

The compound described above: Novobiocin sodium
KEGG compound C12609

## Comment
Same as: D01209

## Cross-references
CAS: 1476-53-5
PubChem: 582999
NIKKAJI: J24.823A
